Equation: 7-methylxanthine + NADH + O2 + H(+) = xanthine + formaldehyde + NAD(+) + H2O
Participants:
- 7-methylxanthine: CHEBI:48991; formula C6H6N4O2, charge 0; SMILES Cn1cnc2[nH]c(=O)[nH]c(=O)c21
- NADH [NADH(2−)]: CHEBI:57945; formula C21H27N7O14P2, charge -2; SMILES NC(=O)C1=CN([C@@H]2O[C@H](COP(=O)([O-])OP(=O)([O-])OC[C@H]3O[C@@H](n4cnc5c(N)ncnc54)[C@H](O)[C@@H]3O)[C@@H](O)[C@H]2O)C=CC1
- O2 [dioxygen]: CHEBI:15379; formula O2, charge 0; SMILES O=O
- H(+) [hydron]: CHEBI:15378; formula H, charge 1; SMILES [H+]
- xanthine [9H-xanthine]: CHEBI:17712; formula C5H4N4O2, charge 0; SMILES O=c1[nH]c(=O)c2nc[nH]c2[nH]1
- formaldehyde: CHEBI:16842; formula CH2O, charge 0; SMILES C=O
- NAD(+) [NAD(1−)]: CHEBI:57540; formula C21H26N7O14P2, charge -1; SMILES NC(=O)c1ccc[n+]([C@@H]2O[C@H](COP(=O)([O-])OP(=O)([O-])OC[C@H]3O[C@@H](n4cnc5c(N)ncnc54)[C@H](O)[C@@H]3O)[C@@H](O)[C@H]2O)c1
- H2O [water]: CHEBI:15377; formula H2O, charge 0; SMILES O
Reaction SMILES (left to right): CN1C=NC2=C1C(=O)NC(=O)N2.NC(=O)C1=CN([C@@H]2O[C@H](COP(=O)([O-])OP(=O)([O-])OC[C@H]3O[C@@H](N4C=NC5=C4N=CN=C5N)[C@H](O)[C@@H]3O)[C@@H](O)[C@H]2O)C=CC1.O=O.[H+]>>O=C1NC(=O)C2=C(NC=N2)N1.[H]C([H])=O.NC(=O)C1=CC=C[N+]([C@@H]2O[C@H](COP(=O)([O-])OP(=O)([O-])OC[C@H]3O[C@@H](N4C=NC5=C4N=CN=C5N)[C@H](O)[C@@H]3O)[C@@H](O)[C@H]2O)=C1.[H]O[H]
Status: approved, chemically balanced.

Enzymes curated in Swiss-Prot (1 proteins, 1 organisms):
- Pseudomonas sp. (strain TJI-51): G1E_06898 (F0E1K6; experimental; PMID:22328667)

Literature: PMID:22328667, PMID:20966097

Enzyme classification: EC 1.14.13.128, 7-methylxanthine demethylase
Cross-references: MetaCyc RXN-11518; KEGG R07965
Rhea entry RHEA:30311.
